Valine, leucine and isoleucine biosynthesis in Escherichia coli
Subsystem of Escherichia_coli_MG1655_HMOs (BioModels MODEL2405300001), a genome-scale metabolic model of Escherichia coli. It holds 14 reactions and 19 genes.
The model assigns no subsystems; reactions are grouped by the KEGG pathway of their KEGG reaction, so a group may be only a fragment of its pathway.

1. Dihydroxy-acid dehydratase (2,3-dihydroxy-3-methylbutanoate) (DHAD1), EC 4.2.1.9
   (R)-2,3-Dihydroxy-3-methylbutanoate → 3-Methyl-2-oxobutanoate + H2O  (cytosol)
   Genes: YP_026248.1

2. 2-isopropylmalate synthase (IPPS), EC 2.3.3.13
   3-Methyl-2-oxobutanoate + Acetyl-CoA + H2O → 3-Carboxy-3-hydroxy-4-methylpentanoate + CoA + H+  (cytosol)
   Genes: NP_414616.1

3. 2-isopropylmalate hydratase (IPPMIb), EC 4.2.1.33
   2-Isopropylmaleate + H2O ⇌ 3-Carboxy-3-hydroxy-4-methylpentanoate  (cytosol)
   Genes: NP_414614.1 or (NP_414613.1 and NP_414614.1)

4. Valine transaminase (VALTA), EC 2.6.1.42, 2.6.1.6
   2-Oxoglutarate + L-Valine ⇌ 3-Methyl-2-oxobutanoate + L-Glutamate  (cytosol)
   Genes: YP_026247.1

5. Valine-pyruvate aminotransferase (VPAMTr), EC 2.6.1.66
   3-Methyl-2-oxobutanoate + L-Alanine ⇌ Pyruvate + L-Valine  (cytosol)
   Genes: NP_418760.1 or YP_026231.1

6. 2-aceto-2-hydroxybutanoate synthase (ACHBS), EC 2.2.1.6
   2-Oxobutanoate + H+ + Pyruvate → (S)-2-Aceto-2-hydroxybutanoate + CO2  (cytosol)
   Genes: NP_418217.1 or (NP_414620.1 and YP_025294.2) or (NP_418126.1 and NP_418127.1)

7. Acetolactate synthase (ACLS), EC 2.2.1.6
   H+ + 2 Pyruvate → (S)-2-Acetolactate + CO2  (cytosol)
   Genes: NP_418217.1 or (NP_414620.1 and YP_025294.2) or (NP_418126.1 and NP_418127.1)

8. Isoleucine transaminase (ILETA), EC 2.6.1.42
   2-Oxoglutarate + L-Isoleucine ⇌ (S)-3-Methyl-2-oxopentanoate + L-Glutamate  (cytosol)
   Genes: YP_026247.1

9. Leucine transaminase (irreversible) (LEUTAi), EC 2.6.1.42, 2.6.1.6, 2.6.1.67
   4-Methyl-2-oxopentanoate + L-Glutamate → 2-Oxoglutarate + L-Leucine  (cytosol)
   Genes: NP_418478.1 or YP_026247.1

10. Dihydroxy-acid dehydratase (2,3-dihydroxy-3-methylpentanoate) (DHAD2), EC 4.2.1.9
   (R)-2,3-Dihydroxy-3-methylpentanoate → (S)-3-Methyl-2-oxopentanoate + H2O  (cytosol)
   Genes: YP_026248.1

11. 3-isopropylmalate dehydrogenase (IPMD), EC 1.1.1.85
   3-Carboxy-2-hydroxy-4-methylpentanoate + NAD+ → 3-Carboxy-4-methyl-2-oxopentanoate + H+ + NADH  (cytosol)
   Genes: NP_414615.4 or NP_416314.1

12. 2-Oxo-4-methyl-3-carboxypentanoate decarboxylation (OMCDC), EC 1.1.1.85
   3-Carboxy-4-methyl-2-oxopentanoate + H+ → 4-Methyl-2-oxopentanoate + CO2  (cytosol)
   Genes: NP_414615.4 (can also be spontaneous)

13. 3-isopropylmalate dehydratase (IPPMIa), EC 4.2.1.33
   3-Carboxy-2-hydroxy-4-methylpentanoate ⇌ 2-Isopropylmaleate + H2O  (cytosol)
   Genes: NP_414614.1 or (NP_414613.1 and NP_414614.1)

14. L-threonine deaminase (THRD_L), EC 4.3.1.19
   L-Threonine → 2-Oxobutanoate + Ammonium  (cytosol)
   Genes: NP_416328.1 or NP_417277.1 or NP_417587.1 or NP_418220.1